GATA2 (GATA binding protein 2) (part 2 of 2)
Homo sapiens, OmniPath curated transcription factor targets

Targets, with the resources that list them, continued:
- SIRT2: DoRothEA, ORegAnno; PMID 22951020
- ERBB3: ENCODE-distal
- BAHCC1 (BAH domain and coiled-coil containing 1): DoRothEA, ENCODE-proximal, PAZAR
- EPB41: DoRothEA, ENCODE-proximal, PAZAR; PMID 21808000
- MOGAT3: ENCODE-distal
- G6PC1: ENCODE-distal
- CIDEB: ENCODE-distal
- TXNRD1: DoRothEA, ENCODE-distal, ENCODE-proximal, PAZAR, ReMap
- NMI: DoRothEA, ENCODE-proximal, PAZAR
- SEPHS2: ENCODE-distal
- ZG16B: DoRothEA, ORegAnno; PMID 22951020
- TRH: CollecTRI, SIGNOR; PMID 33201916
- GSDMB: ENCODE-distal
- CCN2: DoRothEA, ENCODE-proximal, PAZAR
- ETV4: ENCODE-distal
- IRF2BP2: DoRothEA, ENCODE-proximal, PAZAR
- C1S: ENCODE-distal
- ST3GAL1: DoRothEA, ENCODE-proximal, PAZAR
- GFI1B: CollecTRI, DoRothEA, ExTRI, HTRI, HTRIdb, NTNU.Curated; PMID 19522008
- FXYD1: ENCODE-distal
- KCTD12: ARACNe-GTEx, DoRothEA, ENCODE-proximal, PAZAR
- ABCB10: ENCODE-proximal
- SH2D3C: ARACNe-GTEx, DoRothEA, ENCODE-proximal, PAZAR
- SMARCA5: DoRothEA, ENCODE-proximal, PAZAR
- AMDHD1: ENCODE-distal
- TTC39B: ENCODE-distal
- LRRC8A: ARACNe-GTEx, DoRothEA, ENCODE-proximal, PAZAR
- FABP1 (fatty acid binding protein 1): ENCODE-distal
- MAPK13: DoRothEA, ENCODE-proximal, PAZAR
- SVEP1: DoRothEA, ENCODE-distal, PAZAR
- MBNL3: ENCODE-distal
- CR1L: ENCODE-proximal
- GATA2: CollecTRI, DoRothEA, ENCODE-proximal, ExTRI, NTNU.Curated, PAZAR, SIGNOR; PMID 20216212, 27545880
- FKBP1A: DoRothEA, ENCODE-proximal, PAZAR
- UBR4: DoRothEA, PAZAR; PMID 21808000
- RPS6KA1: DoRothEA, PAZAR; PMID 21808000
- TNFRSF8: DoRothEA, PAZAR; PMID 21808000
- ID3: ARACNe-GTEx, DoRothEA, PAZAR; PMID 21808000
- NR2F2: DoRothEA, ENCODE-proximal, PAZAR
- PEX14: DoRothEA, PAZAR; PMID 21808000
- STK40: DoRothEA, ENCODE-proximal, PAZAR
- VWA5A: CollecTRI, DoRothEA, DoRothEA-A, ENCODE-proximal, ORegAnno, PAZAR; PMID 22951020
- ECE1: DoRothEA, ENCODE-proximal, PAZAR; PMID 21808000
- TP53I11: DoRothEA, ENCODE-distal, PAZAR
- RNF168: DoRothEA, ENCODE-proximal, PAZAR
- ITPR1: DoRothEA, ENCODE-distal, PAZAR, ReMap
- EPHB4: ENCODE-proximal
- PHLDB2: DoRothEA, ENCODE-proximal, PAZAR, ReMap
- PMF1 (polyamine modulated factor 1): DoRothEA, ENCODE-proximal, PAZAR
- NR5A1: ENCODE-distal
- ZSCAN31: ENCODE-proximal
- CASS4: DoRothEA, ENCODE-proximal, PAZAR
- SERBP1: ENCODE-distal
- C1QTNF6: DoRothEA, ENCODE-proximal, PAZAR
- ABL1: DoRothEA, ENCODE-proximal, PAZAR
- FLI1: ARACNe-GTEx, DoRothEA, ENCODE-proximal, HOCOMOCO, PAZAR
- H2AX: ENCODE-proximal
- IGFBP5: ENCODE-distal
- NCMAP: DoRothEA, PAZAR; PMID 21808000
- KDM1A (lysine demethylase 1A): DoRothEA, PAZAR; PMID 21808000
- TP53I3: DoRothEA, ORegAnno; PMID 22951020
- FHAD1: DoRothEA, PAZAR; PMID 21808000
- GATA1: ARACNe-GTEx, CollecTRI, DoRothEA, ENCODE-distal, GEREDB, Pavlidis2021, SIGNOR, TFactS, TRRUST; PMID 12432220, 19279013, 21853041, 23071749
- PTGS1: DoRothEA, ENCODE-distal, PAZAR
- BSDC1 (BSD domain containing 1): ENCODE-proximal
- C1orf116: ENCODE-proximal
- CLDN14: DoRothEA, ENCODE-proximal, HOCOMOCO, PAZAR
- HHEX: ARACNe-GTEx, CollecTRI, DoRothEA, ENCODE-proximal, GEREDB, PAZAR; PMID 15047729
- SYF2 (SYF2 pre-mRNA splicing factor): DoRothEA, PAZAR; PMID 21808000
- KRT10: ENCODE-proximal
- FMO5: ENCODE-distal
- WDR74 (WD repeat domain 74): DoRothEA, ENCODE-proximal, PAZAR
- GNG12: DoRothEA, ENCODE-proximal, PAZAR
- TNFRSF1B: DoRothEA, PAZAR; PMID 21808000
- GNB1: DoRothEA, PAZAR; PMID 21808000
- TMEM39B: DoRothEA, PAZAR; PMID 21808000
- PRR15L: ENCODE-distal
- CPN2: DoRothEA, ENCODE-distal, PAZAR
- ALOX5AP: DoRothEA, ENCODE-proximal, PAZAR
- UTP25: DoRothEA, ENCODE-proximal, HOCOMOCO, JASPAR, PAZAR
- NFE2 (nuclear factor, erythroid 2): CollecTRI, ENCODE-proximal, NTNU.Curated; PMID 16763211
- HNRNPR: DoRothEA, PAZAR; PMID 21808000
- FLOT1 (flotillin 1): DoRothEA, ENCODE-proximal, PAZAR
- MMP1: DoRothEA, ENCODE-proximal, PAZAR
- FHL2: DoRothEA, ENCODE-proximal, JASPAR, PAZAR
- EPO: CollecTRI, DoRothEA, DoRothEA-A, ENCODE-distal, ExTRI, HTRI, HTRIdb, NTNU.Curated, TFactS, TRRUST; PMID 11169463, 12223449, 16684536, 8677751
- RCSD1 (RCSD domain containing 1): DoRothEA, ENCODE-proximal, PAZAR
- FAM124B: DoRothEA, ENCODE-proximal, PAZAR
- DOCK9: DoRothEA, ENCODE-proximal, HOCOMOCO, PAZAR
- E2F2: DoRothEA, PAZAR; PMID 21808000
- AR: CollecTRI, DoRothEA, ExTRI, NTNU.Curated, PAZAR, TRRUST; PMID 24423874
- ARRDC4: CollecTRI, DoRothEA, DoRothEA-A, HOCOMOCO, ORegAnno; PMID 22951020
- SLC9A1 (solute carrier family 9 member A1): DoRothEA, PAZAR; PMID 21808000
- FAXDC2: DoRothEA, ENCODE-distal, PAZAR
- NR0B2: ENCODE-distal
- PLEKHG5: DoRothEA, PAZAR; PMID 21808000
- PNP: DoRothEA, ENCODE-proximal, PAZAR
- ANGPTL5: DoRothEA, ENCODE-proximal, PAZAR
- AGFG2: DoRothEA, ENCODE-distal, PAZAR
- C8orf74: DoRothEA, ENCODE-proximal, PAZAR
- CXCL16: ENCODE-distal
- TMEM51: DoRothEA, PAZAR; PMID 21808000
- ZNF595: ENCODE-proximal
- NHSL3: DoRothEA, PAZAR; PMID 21808000
- GRHL3 (grainyhead like transcription factor 3): DoRothEA, PAZAR; PMID 21808000
- SNAP29: ENCODE-proximal
- TSLIG1: DoRothEA, PAZAR; PMID 21808000
- PLA2G2D: DoRothEA, PAZAR; PMID 21808000
- DNAJC11: DoRothEA, PAZAR; PMID 21808000
- DUSP23: DoRothEA, ENCODE-proximal, PAZAR
- AHSG: ENCODE-distal
- PHC2: DoRothEA, PAZAR; PMID 21808000
- BMX: DoRothEA, ENCODE-proximal, PAZAR
- SDF2L1: ENCODE-proximal
- NEK6: DoRothEA, ENCODE-distal, PAZAR
- LPCAT2: DoRothEA, ENCODE-proximal, PAZAR
- RNF19B: DoRothEA, PAZAR; PMID 21808000
- TMEM91 (transmembrane protein 91): DoRothEA, ENCODE-proximal, HOCOMOCO, PAZAR
- RHOBTB3: DoRothEA, ENCODE-proximal, PAZAR
- SPINK4: DoRothEA, ORegAnno; PMID 22951020
- HES1: DoRothEA, ENCODE-proximal, PAZAR
- GAPDH: ENCODE-distal
- HIRA: ENCODE-proximal
- TNFRSF19: DoRothEA, ENCODE-proximal, ORegAnno; PMID 22951020
- HK1: DoRothEA, ENCODE-proximal, PAZAR
- MOB1B: ENCODE-proximal
- HDC: ARACNe-GTEx, DoRothEA, ENCODE-proximal, PAZAR
- ACVRL1: ARACNe-GTEx, DoRothEA, ENCODE-distal, ENCODE-proximal, PAZAR
- S100Z: ENCODE-proximal
- S1PR1: DoRothEA, ENCODE-proximal, PAZAR
- SOAT2: ENCODE-distal
- SSH1: DoRothEA, ENCODE-distal, ENCODE-proximal, PAZAR
- DPYSL2: CollecTRI, DoRothEA, PAZAR, TRRUST; PMID 15207709
- MAD2L1BP: ENCODE-proximal
- COL6A3: DoRothEA, ENCODE-distal, PAZAR
- ORMDL3: ENCODE-distal
- CLCN6: ENCODE-proximal
- HLF: ENCODE-distal
- F2RL3: DoRothEA, ORegAnno; PMID 22951020
- SKI: DoRothEA, PAZAR; PMID 21808000
- JUP: DoRothEA, ENCODE-distal, PAZAR
- CD34: ARACNe-GTEx, DoRothEA, ENCODE-distal, HOCOMOCO, PAZAR
- AIF1L: ENCODE-proximal
- ZMYND8: DoRothEA, ENCODE-proximal, PAZAR, ReMap
- TRAF3IP2: DoRothEA, ENCODE-proximal, PAZAR
- QSOX1: ENCODE-distal
- PTP4A2: DoRothEA, PAZAR; PMID 21808000
- OR10V1: ENCODE-proximal
- FOXF1 (forkhead box F1): DoRothEA, ENCODE-distal, PAZAR
- MYOF: DoRothEA, ENCODE-proximal, PAZAR
- HMGB1: CollecTRI, DoRothEA, DoRothEA-A, ORegAnno, PAZAR; PMID 22951020
- LIPC: DoRothEA, ENCODE-distal, PAZAR
- ARHGAP22: DoRothEA, ENCODE-proximal, PAZAR
- HNMT: DoRothEA, ENCODE-distal, PAZAR
- DCN: DoRothEA, ENCODE-distal, PAZAR
- KAZN: DoRothEA, JASPAR, PAZAR, ReMap; PMID 21808000
- PHACTR4: DoRothEA, PAZAR; PMID 21808000
- SEPTIN5: ENCODE-proximal
- PI4KA: ENCODE-proximal
- B9D2 (B9 domain containing 2): ENCODE-proximal
- FIBCD1: ENCODE-proximal
- IGLL5: ENCODE-proximal
- RBPJ: DoRothEA, ENCODE-distal, ReMap
- PPM1F: DoRothEA, ENCODE-proximal, PAZAR
- ZNF77: DoRothEA, ENCODE-proximal, PAZAR
- HYAL1: ENCODE-distal
- SERPINA3: ENCODE-distal
- GBA2: ENCODE-proximal
- HIVEP1: DoRothEA, ENCODE-proximal, PAZAR, ReMap
- AKR1C1: DoRothEA, ENCODE-distal, PAZAR
- CYP3A43 (cytochrome P450 family 3 subfamily A member 43): ENCODE-proximal
- DPYSL3: DoRothEA, ENCODE-distal, PAZAR
- IL13: CollecTRI, CytReg, DoRothEA, ENCODE-proximal, PAZAR, Pavlidis2021; PMID 15229217, 15494506
- GPC3: ENCODE-distal
- CYB561: DoRothEA, ENCODE-proximal, HOCOMOCO, PAZAR
- SULT1A3: ENCODE-distal
- SMIM3: ENCODE-proximal
- PKM: DoRothEA, ENCODE-proximal, PAZAR
- CRKL: ENCODE-proximal
- DHRS2: ENCODE-distal
- HAMP: ENCODE-distal
- KRT17: ENCODE-distal
- HVCN1: ENCODE-distal
- GNS: DoRothEA, ENCODE-proximal, PAZAR
- CROCCP2: ENCODE-proximal
- SP100: DoRothEA, ENCODE-proximal, PAZAR
- MST1: ENCODE-distal
- SSUH2: ENCODE-distal
- FKBPL: ENCODE-proximal
- TFF3: ENCODE-distal
- TMEM88: ENCODE-proximal
- STAB1: DoRothEA, ENCODE-proximal, PAZAR
- AK2 (adenylate kinase 2): DoRothEA, PAZAR; PMID 21808000
- SLC2A1: ENCODE-proximal
- AFMID: ENCODE-distal
- MYC: CollecTRI, DoRothEA, DoRothEA-A, ENCODE-proximal, HTRI, HTRIdb, ORegAnno, PAZAR, Pavlidis2021; PMID 19522008, 22951020
- UBE4B: DoRothEA, PAZAR; PMID 21808000
- HOXD1 (homeobox D1): ENCODE-distal
- DNAJB8: ENCODE-proximal
- CDRT15P3: ENCODE-distal
- TRMT2A: ENCODE-proximal
- KRT80: DoRothEA, ENCODE-proximal, PAZAR
- PROCR: DoRothEA, ENCODE-proximal, PAZAR
- ADH6 (alcohol dehydrogenase 6 (class V)): ENCODE-distal
- SLC7A8: DoRothEA, ENCODE-proximal, PAZAR
- RPS10: ENCODE-distal
- PECAM1 (platelet and endothelial cell adhesion molecule 1): CollecTRI, DoRothEA, DoRothEA-A, ENCODE-proximal, ExTRI, HTRI, HTRIdb, NTNU.Curated, TRRUST; PMID 9028949
- AGT: ENCODE-distal
- HOXA3: DoRothEA, ENCODE-proximal, PAZAR
- HNRNPF: ENCODE-proximal
- UBXN11: DoRothEA, ENCODE-distal, PAZAR; PMID 21808000
- FBXO42: DoRothEA, PAZAR; PMID 21808000
- NOS3: CollecTRI, DoRothEA, ENCODE-distal, ExTRI, NTNU.Curated, PAZAR, TRRUST; PMID 10713142
- FAM110A: DoRothEA, ENCODE-proximal, PAZAR
- TBX2: ENCODE-distal
- MYOM3: DoRothEA, PAZAR; PMID 21808000
- IER3: ENCODE-proximal
- USP48: DoRothEA, PAZAR; PMID 21808000
- CHIC2: DoRothEA, ENCODE-proximal, PAZAR
- FANK1: DoRothEA, ENCODE-proximal, PAZAR
- FAM32A: DoRothEA, ENCODE-proximal, PAZAR
- PLEKHA4: ENCODE-proximal
- TDRD10: ENCODE-proximal
- TOP3B: ENCODE-proximal
- IL13RA2: ENCODE-distal
- PGC: ENCODE-distal
- GAGE4: ENCODE-distal
- PSD4 (pleckstrin and Sec7 domain containing 4): CollecTRI, DoRothEA, DoRothEA-A, JASPAR, ORegAnno, PAZAR; PMID 22951020
- ACSL5: DoRothEA, ENCODE-proximal, PAZAR
- TRIM62: DoRothEA, PAZAR; PMID 21808000
- DPEP1: ENCODE-distal
- TENT5C: ENCODE-proximal
- SZRD1: DoRothEA, PAZAR; PMID 21808000
- SLC47A1 (solute carrier family 47 member 1): ENCODE-distal
- ZNF280B: ENCODE-proximal
- UVRAG: DoRothEA, ENCODE-proximal, HOCOMOCO, JASPAR, PAZAR, ReMap
- DHRS3: DoRothEA, PAZAR; PMID 21808000
- PRR29: ENCODE-proximal
- COMT: ENCODE-proximal
- PTAFR: DoRothEA, PAZAR; PMID 21808000
- BEND3: DoRothEA, ENCODE-distal, PAZAR
- NMNAT1: DoRothEA, PAZAR; PMID 21808000
- RCC1: ENCODE-proximal
- LPP: DoRothEA, ENCODE-distal, PAZAR, ReMap
- CEP85: DoRothEA, PAZAR; PMID 21808000
- TES: DoRothEA, ENCODE-proximal, PAZAR
- SEC31A: ENCODE-distal
- SEC22B: ENCODE-proximal
- MRPL40: ENCODE-proximal
- MT2A (metallothionein 2A): DoRothEA, ENCODE-proximal, PAZAR
- SPATA46: ENCODE-proximal
- AMN1: DoRothEA, ENCODE-proximal, PAZAR
- SMNDC1: DoRothEA, ENCODE-proximal, PAZAR
- MACO1: DoRothEA, PAZAR; PMID 21808000
- TJP2: DoRothEA, ENCODE-proximal, PAZAR, ReMap
- UBE2H: DoRothEA, ENCODE-proximal, PAZAR, ReMap
- LOX: DoRothEA, ENCODE-distal, PAZAR
- MAPKAPK3: DoRothEA, ORegAnno; PMID 22951020
- SMCO1 (single-pass membrane protein with coiled-coil domains 1): DoRothEA, ENCODE-proximal, PAZAR
- ESM1: DoRothEA, ENCODE-proximal, PAZAR
- CEMIP: DoRothEA, ENCODE-distal, PAZAR
- CAPZB: DoRothEA, PAZAR; PMID 21808000
- CD7: ENCODE-distal
- PCOLCE: ENCODE-distal
- TNPO1: DoRothEA, ENCODE-proximal, PAZAR
- KIF1B: DoRothEA, PAZAR; PMID 21808000
- YWHAE: ENCODE-distal
- COLEC12: DoRothEA, ENCODE-distal, PAZAR
- GLTPD2: ENCODE-distal
- RELN: DoRothEA, ENCODE-proximal, PAZAR, ReMap
- C3 (complement C3): ENCODE-distal
- TFPI: DoRothEA, ENCODE-distal, ENCODE-proximal, PAZAR
- NPL: ENCODE-proximal
- SLC39A5: ENCODE-distal
- ZFPM2: DoRothEA, ENCODE-proximal, PAZAR, ReMap
- RGS5: DoRothEA, ENCODE-proximal, PAZAR
- FBLIM1: DoRothEA, ENCODE-proximal, PAZAR; PMID 21808000
- RAB36: ENCODE-proximal
- PEG10 (paternally expressed 10): ENCODE-distal
- NEK3: DoRothEA, ENCODE-distal, PAZAR
- BCL10: DoRothEA, ENCODE-proximal, PAZAR
- GIMAP4: ARACNe-GTEx, DoRothEA, ENCODE-distal, PAZAR
- HEXIM1: DoRothEA, ORegAnno; PMID 22951020
- SACK1A: ENCODE-proximal
- SOCS2 (suppressor of cytokine signaling 2): DoRothEA, ENCODE-distal, PAZAR
- SMAD7: ARACNe-GTEx, DoRothEA, ENCODE-proximal, PAZAR
- WDR37: DoRothEA, ENCODE-proximal, PAZAR
- CPVL (carboxypeptidase vitellogenic like): ENCODE-distal
- MAPK1 (mitogen-activated protein kinase 1): DoRothEA, ENCODE-proximal, PAZAR
- NUP214: DoRothEA, ENCODE-proximal, PAZAR
- CAMK2N1: DoRothEA, PAZAR; PMID 21808000
- SAMSN1 (SAM domain, SH3 domain and nuclear localization signals 1): DoRothEA, ENCODE-proximal, PAZAR
- CCL14 (C-C motif chemokine ligand 14): ENCODE-distal
- DUSP6: DoRothEA, ENCODE-proximal, PAZAR
- RGP1 (RGP1 partner of RAB6A GEF complex): DoRothEA, ENCODE-proximal, PAZAR
- ANG: ENCODE-distal
- PDIK1L: DoRothEA, PAZAR; PMID 21808000
- PICALM: DoRothEA, ENCODE-proximal, PAZAR
- ING3: DoRothEA, ENCODE-proximal, PAZAR
- RNF170: DoRothEA, ENCODE-proximal, PAZAR
- MRGPRF: ENCODE-distal
- PLA2G2A: DoRothEA, PAZAR; PMID 21808000
- DLK1: ENCODE-distal
- PIGZ: ENCODE-distal
- GADD45A: DoRothEA, ENCODE-proximal, PAZAR
- MMRN1: DoRothEA, ENCODE-proximal, PAZAR
- TLR9: ENCODE-proximal
- TLR4: DoRothEA, ENCODE-proximal, PAZAR
- KLHL21: DoRothEA, PAZAR; PMID 21808000
- ITGA2: DoRothEA, ENCODE-proximal, PAZAR
- ZFPM1: DoRothEA, ENCODE-proximal, PAZAR
- CYBB: CollecTRI, DoRothEA, DoRothEA-A, GEREDB, HTRI, HTRIdb, SIGNOR, TRRUST; PMID 10734088
- GGT5 (gamma-glutamyltransferase 5): ARACNe-GTEx, DoRothEA, ENCODE-distal, PAZAR
- SMCO2: DoRothEA, ENCODE-proximal, PAZAR
- AZIN2: DoRothEA, PAZAR; PMID 21808000
- CLU (clusterin): DoRothEA, ENCODE-proximal, PAZAR
- HTR1D: DoRothEA, PAZAR; PMID 21808000
- PDGFRB: ENCODE-distal
- CD59: DoRothEA, ENCODE-proximal, PAZAR
- TFR2: DoRothEA, ORegAnno; PMID 22951020
- GPRC5C: ENCODE-distal
- PTPRB: ARACNe-GTEx, DoRothEA, ENCODE-distal, ENCODE-proximal, PAZAR
- SLC40A1: DoRothEA, ENCODE-distal, HOCOMOCO, PAZAR
- RTL10: ENCODE-proximal
- STC1: DoRothEA, ENCODE-proximal, PAZAR
- C1orf226: ENCODE-proximal
- MAP2K6: DoRothEA, ENCODE-proximal, HOCOMOCO, PAZAR
- SERPINA5: ENCODE-distal
- CES1: ENCODE-distal
- RAMP2: ARACNe-GTEx, DoRothEA, ENCODE-distal, PAZAR
- MYO7A (myosin VIIA): ENCODE-distal
- UBE2L3: ENCODE-proximal
- MAN2A2: ENCODE-proximal
- TRIM50: ENCODE-distal
- MTTP: DoRothEA, ENCODE-distal, PAZAR
- RHOJ: DoRothEA, ENCODE-proximal, PAZAR
- ITPRID2: DoRothEA, ENCODE-distal, PAZAR
- PRAME: ENCODE-proximal
- RASA2: DoRothEA, ENCODE-proximal, PAZAR
- FCER1A: CollecTRI, DoRothEA, ExTRI, NTNU.Curated, PAZAR, Pavlidis2021, TRRUST; PMID 24639354
- PDCL: DoRothEA, ENCODE-proximal, PAZAR
- GYPB: ENCODE-proximal
- CA5A: ENCODE-distal
- ASIC1: ENCODE-proximal
- TBX19: ENCODE-proximal
- NFIB: DoRothEA, ENCODE-proximal, PAZAR, ReMap
- CFLAR: DoRothEA, ENCODE-proximal, HOCOMOCO, PAZAR
- ESAM: ARACNe-GTEx, DoRothEA, ENCODE-proximal, PAZAR
- FUT5: ENCODE-distal
- PIK3CA: DoRothEA, ENCODE-proximal, PAZAR
- DRC7: ENCODE-proximal
- TRIM55: DoRothEA, ENCODE-proximal, PAZAR
- UBXN10: DoRothEA, PAZAR; PMID 21808000
- SERPINA11 (serpin family A member 11): ENCODE-distal
- ERMAP: ENCODE-proximal
- SPI1: CollecTRI, DoRothEA, ENCODE-distal, ExTRI, GEREDB, NTNU.Curated, SIGNOR, TRRUST; PMID 16254139, 19491391, 19620289, 24583263
- ANKRD1: ENCODE-proximal
- ISG15: DoRothEA, PAZAR; PMID 21808000
- H2BC6: ENCODE-proximal
- NUDC: DoRothEA, PAZAR; PMID 21808000
- PLCB2: DoRothEA, ENCODE-proximal, PAZAR
- SH3TC2: DoRothEA, ENCODE-proximal, PAZAR
- BTG2 (BTG anti-proliferation factor 2): ENCODE-proximal
- PDZK1IP1: ENCODE-proximal
- MSMP: DoRothEA, ENCODE-proximal, PAZAR
